Organism: Escherichia coli (strain SE11)

Member: Anaerobic nitric oxide reductase transcription regulator NorR, gene norR (ECSE_2957), UniProt B6I695
  Function: Required for the expression of anaerobic nitric oxide (NO) reductase, acts as a transcriptional activator for at least the norVW operon. Activation also requires sigma-54.
  Evidence for the pathway: by sequence model
Member: Nitric oxide reductase FlRd-NAD(+) reductase, gene norW (ECSE_2959), UniProt B6I697, EC 1.18.1.-
  2 reduced [nitric oxide reductase rubredoxin domain] + NAD(+) + H(+) = 2 oxidized [nitric oxide reductase rubredoxin domain] + NADH [RHEA:42960]
  Cofactors: FAD
  Location: Cytoplasm
  Function: One of at least two accessory proteins for anaerobic nitric oxide (NO) reductase. Reduces the rubredoxin moiety of NO reductase.
  Evidence for the pathway: by sequence model

Pathway: nitric oxide reduction (nitrogen metabolism) in Escherichia coli (strain SE11).
